Left side:
- (S)-malate [(S)-malate(2−)] (outside): CHEBI:15589; formula C4H4O5, charge -2; SMILES O=C([O-])C[C@H](O)C(=O)[O-]
Right side:
- (S)-malate [(S)-malate(2−)] (inside): CHEBI:15589; formula C4H4O5, charge -2; SMILES O=C([O-])C[C@H](O)C(=O)[O-]
Reaction SMILES (left to right): O=C([O-])C[C@H](O)C(=O)[O-]>>O=C([O-])C[C@H](O)C(=O)[O-]
Status: approved, transport across a membrane, chemically balanced.

Enzymes curated in Swiss-Prot (17 proteins, 12 organisms):
- Homo sapiens (Human): SLC25A14, Brain mitochondrial carrier protein 1 (O95258; experimental; PMID:31356773); UCP2, Dicarboxylate carrier SLC25A8 (P55851; experimental; PMID:24395786); SLC25A30, Kidney mitochondrial carrier protein 1 (Q5SVS4; experimental; PMID:31356773)
- Bos taurus (Bovine): UCP2, Dicarboxylate carrier UCP2 (Q3SZI5; by similarity)
- Canis lupus familiaris (Dog) (Canis familiaris): UCP2, Dicarboxylate carrier UCP2 (Q9N2J1; by similarity)
- Cyprinus carpio (Common carp): ucp2, Dicarboxylate carrier UCP2 (Q9W725; by similarity)
- Danio rerio (Zebrafish) (Brachydanio rerio): ucp2, Dicarboxylate carrier UCP2 (Q9W720; by similarity)
- Macaca fascicularis (Crab-eating macaque) (Cynomolgus monkey): SLC25A30, Kidney mitochondrial carrier protein 1 (Q8HXE3; by similarity)
- Mus musculus (Mouse): Ucp2, Dicarboxylate carrier UCP2 (P70406; by similarity); Slc25a30, Kidney mitochondrial carrier protein 1 (Q9CR58; by similarity); Slc25a14, Brain mitochondrial carrier protein 1 (Q9Z2B2; by similarity)
- Pongo abelii (Sumatran orangutan) (Pongo pygmaeus abelii): UCP2, Dicarboxylate carrier UCP2 (Q5R5A8; by similarity)
- Rattus norvegicus (Rat): Ucp2, Dicarboxylate carrier UCP2 (P56500; by similarity); Slc25a30, Kidney mitochondrial carrier protein 1 (Q5PQM9; by similarity)
- Sus scrofa (Pig): UCP2, Dicarboxylate carrier UCP2 (O97562; by similarity)
- Xenopus laevis (African clawed frog): slc25a30, Kidney mitochondrial carrier protein 1 (Q6GQ22; by similarity)
- Xenopus tropicalis (Western clawed frog) (Silurana tropicalis): slc25a30, Kidney mitochondrial carrier protein 1 (Q5XGI1; by similarity)

Literature: PMID:24395786

These participants make up RHEA:74555: (S)-malate(out) = (S)-malate(in)
Cross-references: MetaCyc TRANS-RXN-224
